Organism: Prochlorococcus marinus (strain MIT 9301)

Sub-pathway: spermidine from putrescine
Step 1 of 1: Polyamine aminopropyltransferase, gene speE (P9301_18761), UniProt A3PFH4, EC 2.5.1.16
  S-adenosyl 3-(methylsulfanyl)propylamine + putrescine = S-methyl-5'-thioadenosine + spermidine + H(+) [RHEA:12721]
  Location: Cytoplasm
  Evidence for the pathway: by sequence model

Pathway: spermidine biosynthesis (amine and polyamine biosynthesis) in Prochlorococcus marinus (strain MIT 9301).
